Fomepizole
organism not stated, Comparative Toxicogenomics Database, MeSH D000077604

Fomepizole results in decreased activity of protein:
- CYP2E1 (PMID 10828259)
